Purine and Pyrimidine Biosynthesis in Escherichia coli NA114
Subsystem of iECNA114_1301, a genome-scale metabolic model of Escherichia coli NA114. It holds 26 reactions and 22 genes.
The model file names no subsystems; reactions are grouped by the subsystem or pathway that their identifiers have in BiGG, VMH, KEGG or MetaCyc, so a group may be only a fragment of its pathway.

reaction | equation | compartment | EC | gene rule | PMID
AIRC3: Phosphoribosylaminoimidazole carboxylase (mutase rxn) | 5-amino-1-(5-phospho-D-ribosyl)imidazole-4-carboxylate <=> 5-phosphoribosyl-5-carboxyaminoimidazole | cytosol | 5.4.99.18 | purE | -
ASPCT: Aspartate carbamoyltransferase | L-Aspartate + Carbamoyl phosphate => N-Carbamoyl-L-aspartate + H+ + Phosphate | cytosol | 2.1.3.2 | (pyrI and pyrB) or pyrB | -
DHORTS: Dihydroorotase | (S)-Dihydroorotate + H2O <=> N-Carbamoyl-L-aspartate + H+ | cytosol | 3.5.2.3 | pyrC | -
CTPS2: CTP synthase (glutamine) | ATP + L-Glutamine + H2O + UTP => ADP + CTP + L-Glutamate + 2 H+ + Phosphate | cytosol | 6.3.4.2 | pyrG | -
DHORD2: Dihydoorotic acid dehydrogenase (quinone8) | (S)-Dihydroorotate + Ubiquinone-8 => Orotate + Ubiquinol-8 | cytosol | - | pyrD | -
ORPT: Orotate phosphoribosyltransferase | Orotidine 5'-phosphate + Diphosphate <=> Orotate + 5-Phospho-alpha-D-ribose 1-diphosphate | cytosol | 2.4.2.10 | pyrE | -
GLUPRT: Glutamine phosphoribosyldiphosphate amidotransferase | L-Glutamine + H2O + 5-Phospho-alpha-D-ribose 1-diphosphate => L-Glutamate + Diphosphate + 5-Phospho-beta-D-ribosylamine | cytosol | 2.4.2.14 | purF | -
PRAGSr: Phosphoribosylglycinamide synthase | ATP + Glycine + 5-Phospho-beta-D-ribosylamine <=> ADP + N1-(5-Phospho-D-ribosyl)glycinamide + H+ + Phosphate | cytosol | 6.3.4.13 | purD | -
GARFT: Phosphoribosylglycinamide formyltransferase | 10-Formyltetrahydrofolate + N1-(5-Phospho-D-ribosyl)glycinamide <=> N2-Formyl-N1-(5-phospho-D-ribosyl)glycinamide + H+ + 5,6,7,8-Tetrahydrofolate | cytosol | 2.1.2.2 | purN | -
PRFGS: Phosphoribosylformylglycinamidine synthase | ATP + N2-Formyl-N1-(5-phospho-D-ribosyl)glycinamide + L-Glutamine + H2O => ADP + 2-(Formamido)-N1-(5-phospho-D-ribosyl)acetamidine + L-Glutamate + H+ + Phosphate | cytosol | 6.3.5.3 | purL | -
PRAIS: Phosphoribosylaminoimidazole synthase | ATP + 2-(Formamido)-N1-(5-phospho-D-ribosyl)acetamidine => ADP + 5-amino-1-(5-phospho-D-ribosyl)imidazole + 2 H+ + Phosphate | cytosol | 6.3.3.1 | purM | -
AIRC2: Phosphoribosylaminoimidazole carboxylase | 5-amino-1-(5-phospho-D-ribosyl)imidazole + ATP + Bicarbonate => 5-phosphoribosyl-5-carboxyaminoimidazole + ADP + H+ + Phosphate | cytosol | 6.3.4.18 | ECNA114_1429 | -
AICART: Phosphoribosylaminoimidazolecarboxamide formyltransferase | 10-Formyltetrahydrofolate + 5-Amino-1-(5-Phospho-D-ribosyl)imidazole-4-carboxamide <=> 5-Formamido-1-(5-phospho-D-ribosyl)imidazole-4-carboxamide + 5,6,7,8-Tetrahydrofolate | cytosol | 2.1.2.3 | purH | -
IMPC: IMP cyclohydrolase | H2O + IMP <=> 5-Formamido-1-(5-phospho-D-ribosyl)imidazole-4-carboxamide | cytosol | 2.1.2.3, 3.5.4.10 | purH | -
GART: GAR transformylase-T | ATP + Formate + N1-(5-Phospho-D-ribosyl)glycinamide => ADP + N2-Formyl-N1-(5-phospho-D-ribosyl)glycinamide + H+ + Phosphate | cytosol | 2.1.2.- | ECNA114_1896 | -
DHORD5: Dihydroorotic acid (menaquinone-8) | (S)-Dihydroorotate + Menaquinone 8 => Menaquinol 8 + Orotate | cytosol | - | pyrD | -
OMPDC: Orotidine-5'-phosphate decarboxylase | H+ + Orotidine 5'-phosphate => CO2 + UMP | cytosol | 4.1.1.23 | pyrF | -
PRASCSi_copy1: Phosphoribosylaminoimidazolesuccinocarboxamide synthase | 5-amino-1-(5-phospho-D-ribosyl)imidazole-4-carboxylate + L-Aspartate + ATP => (S)-2-[5-Amino-1-(5-phospho-D-ribosyl)imidazole-4-carboxamido]succinate + ADP + H+ + Phosphate | cytosol | 6.3.2.6 | purC | -
ADSL2r: Adenylosuccinate lyase | (S)-2-[5-Amino-1-(5-phospho-D-ribosyl)imidazole-4-carboxamido]succinate <=> 5-Amino-1-(5-Phospho-D-ribosyl)imidazole-4-carboxamide + Fumarate | cytosol | 4.3.2.2 | purB | -
ADSL1r: Adenylsuccinate lyase | N6-(1,2-Dicarboxyethyl)-AMP <=> AMP + Fumarate | cytosol | 4.3.2.2 | purB | -
DHORDfum: Fumarate dependent DHORD | (S)-Dihydroorotate + Fumarate => Orotate + Succinate | cytosol | 1.3.98.1 | - | -
PRASCSi_copy2: Phosphoribosylaminoimidazolesuccinocarboxamide synthase | 5-amino-1-(5-phospho-D-ribosyl)imidazole-4-carboxylate + L-Aspartate + ATP <=> (S)-2-[5-Amino-1-(5-phospho-D-ribosyl)imidazole-4-carboxamido]succinate + ADP + H+ + Phosphate | cytosol | 6.3.2.6 | purC | -
ADSS: Adenylosuccinate synthase | L-Aspartate + GTP + IMP => N6-(1,2-Dicarboxyethyl)-AMP + GDP + 2 H+ + Phosphate | cytosol | 6.3.4.4 | ECNA114_4393 | -
GMPR: GMP reductase | GMP + 2 H+ + NADPH => IMP + NADP+ + Ammonium | cytosol | 1.7.1.7 | quaC | -
IMPD: IMP dehydrogenase | H2O + IMP + NAD+ => H+ + NADH + Xanthosine 5'-phosphate | cytosol | 1.1.1.205 | guaB | -
GMPS2: GMP synthase | ATP + L-Glutamine + H2O + Xanthosine 5'-phosphate => AMP + L-Glutamate + GMP + 2 H+ + Diphosphate | cytosol | 6.3.5.2 | guaA | -